MNXR200919: reaction in the MetaNetX namespace

Reaction: AH2 (MNXM1105763) + oxaloacetate (MNXM46) = (R)-malate (MNXM1608) + A (MNXM35)
Not balanced or not checked.

The same reaction in each source database:
- Rhea 67460: (R)-malate + A = oxaloacetate + AH2
